Text mining of the figure suggests these Homo sapiens genes: CP, WG, WNT3

Caption: In different model organisms apoptosis and caspase activity have been observed to induce secretion of mitogenic factors, thereby promoting hyperplastic overgrowth or tissue regeneration. Mitogenic factors are indicated in pink and question marks indicate uncertainty. A. In Drosophila inhibition of caspases by P35 renders cells in an “undead” state unable to complete apoptosis. This results in the activation of p53 and JNK, triggering the release of the Wg and Dpp mitogens, thereby promoting hyperplasic overgrowth. B. In Drosophila, temporal and spatial apoptosis (in-dependently of p35) induces tissue regeneration via compensatory proliferation by secretion of Wg. A dP53/JNK positive feedback loop is essential for the apoptotic response. C. In Drosophila differentiating neurons induce a different compensatory proliferation pathway, via hedghog (Hh), in a manner requiring both DrICE and Dcp-1. Hh stimulates the proliferation of non-neuronal cells. D. In Hydra, head regeneration post midgut bisection is dependent upon caspase activity, where apoptotic cells secrete Wnt3 promoting CP. E. In newts and planaria, amputation is characterized by apoptosis and caspase activity in the wound site. However it still unknown whether this apoptotic response is responsible for the release of Wnt and Hh. F. In Xenopus, amputation of the tail results in caspase activity, whereas inhibition of caspase-9 and 3 prohibits cell proliferation and the regenerative process. It remains to established whether this form of CP is mediated by Wnt signaling. G. In mice, wound repair and liver regeneration is dependant upon caspase -3 and -7 which are necessary for proper induction of these processes. Caspase-3 mediates the proteolytic processing of iPLA2, which in turn produces archidonic acid the precursor of PGE2, a known stimulator of stem cell proliferation, tissue regeneration and wound repair.
Paper: Programmed Cell Death in Animal Development and Disease. Yaron Fuchs, et al. Cell. ;147(4):742-758. PMC4511103, F4
Pathway figure: Programmed Cell Death in Animal Development and Disease
